Equation: (2E,6E)-farnesyl diphosphate = (+)-alpha-barbatene + diphosphate
Left side:
- (2E,6E)-farnesyl diphosphate [2-trans,6-trans-farnesyl diphosphate(3−)]: CHEBI:175763; formula C15H25O7P2, charge -3; SMILES CC(C)=CCC/C(C)=C/CC/C(C)=C/COP(=O)([O-])OP(=O)([O-])[O-]
Right side:
- (+)-alpha-barbatene [(+)-α-barbatene]: CHEBI:61690; formula C15H24, charge 0; SMILES CC1=CC[C@]2(C)C[C@H]1[C@]1(C)CCC[C@]21C
- diphosphate [diphosphate(3−)]: CHEBI:33019; formula HO7P2, charge -3; SMILES O=P([O-])([O-])OP(=O)([O-])O
Reaction SMILES (left to right): CC(C)=CCC/C(C)=C/CC/C(C)=C/COP(=O)([O-])OP(=O)([O-])[O-]>>[H][C@@]12C[C@@](C)(CC=C1C)[C@@]1(C)CCC[C@]12C.O=P([O-])([O-])OP(=O)([O-])O
Status: approved, chemically balanced.

Enzymes curated in Swiss-Prot (1 proteins, 1 organisms):
- Arabidopsis thaliana (Mouse-ear cress): BS (Q4KSH9; physiological direction left-to-right; experimental; PMID:15918888)

Literature: PMID:15918888, PMID:12566586

Enzyme classification: EC 4.2.3.69, (+)-alpha-barbatene synthase
Gene Ontology function: GO:0102878 (+)-alpha-barbatene synthase activity
Cross-references: MetaCyc RXN-8417; KEGG R09614
Rhea entry RHEA:29499.
